MNXR196324: UDP-alpha-D-galactose:cyanidin 3-O-galactosyltransferase

Reaction: UDP (MNXM1102128) + Cyanidin 3-O-galactoside (MNXM1370306) = UDP-alpha-D-galactose (MNXM1104754) + IdB 1027 (MNXM1372543)
Mass and charge balanced.
EC numbers: 2.4.1.294 (cyanidin 3-O-galactosyltransferase)

The same reaction in each source database:
- ModelSEED rxn40097 (UDP-alpha-D-galactose:cyanidin 3-O-galactosyltransferase): UDP-galactose + IdB 1027 = UDP + Cyanidin 3-O-galactoside
- ModelSEED rxn44151: IdB 1027 + UDP-D-galactopyranose = UDP + Cyanidin 3-O-galactoside
